MNXR114878: phosphatidylinositol 3-kinase

Reaction: H(+) (MNXM1) + ADP (MNXM40333) + a 1-phosphatidyl-1D-myo-inositol 3-phosphate (MNXM726040) = ATP (MNXM3) + phosphatidylinositol 40:3(1-) (MNXM730327)
Mass and charge balanced.
Compounds:
- H(+) (MNXM1; mnx:PROTON), H, charge 1, SMILES [H+]
- ADP (MNXM40333; chebi:456216), C10H12N5O10P2, charge -3, SMILES NC1=NC=NC2=C1N=CN2[C@@H]1O[C@H](COP(=O)([O-])OP(=O)([O-])[O-])[C@@H](O)[C@H]1O
- a 1-phosphatidyl-1D-myo-inositol 3-phosphate (MNXM726040; metacycM:CPD-177), C11H15O16P2*2, charge -3, SMILES [*]C(=O)OC[C@H](COP(=O)([O-])O[C@@H]1[C@H](O)[C@H](OP(=O)([O-])[O-])[C@@H](O)[C@H](O)[C@H]1O)OC([*])=O
- ATP (MNXM3; chebi:30616), C10H12N5O13P3, charge -4, SMILES NC1=NC=NC2=C1N=CN2[C@@H]1O[C@H](COP(=O)([O-])OP(=O)([O-])OP(=O)([O-])[O-])[C@@H](O)[C@H]1O
- phosphatidylinositol 40:3(1-) (MNXM730327; chebi:132692), C11H16O13P*2, charge -1, SMILES [*]C(=O)OC[C@H](COP(=O)([O-])O[C@@H]1[C@H](O)[C@H](O)[C@@H](O)[C@H](O)[C@H]1O)OC([*])=O
EC numbers: 2.7.1.137 (phosphatidylinositol 3-kinase)

The same reaction in each source database:
- MetaCyc 1-PHOSPHATIDYLINOSITOL-3-KINASE-RXN: a 1-phosphatidyl-1D-myo-inositol + ATP => a 1-phosphatidyl-1D-myo-inositol 3-phosphate + ADP + H+
